(2E)-3-{4-hydroxy-3-[(E)-2-(4-hydroxy-3-methoxyphenyl)ethenyl]-5-methoxyphenyl}prop-2-enoate (cpd31543) in ModelSEED biochemistry

formula C19H17O6, charge -1, mass 341.34; SMILES COc1cc(/C=C/c2cc(/C=C/C(=O)[O-])cc(OC)c2O)ccc1O; InChIKey SLIMCXCSQXYCGL-JENUQAQBSA-M

Synonyms: 3-(4-hydroxy-3-(4-hydroxy-3-methoxystyryl)-5-methoxyphenyl) acrylate; 4,2'-dihydroxy-3,3'-dimethoxy-5'-(2''-carboxyvinyl)stilbene; DCA-S

MetaCyc CPD-17080

Consumed in:
- O2 + (2E)-3-{4-hydroxy-3-[(E)-2-(4-hydroxy-3-methoxyphenyl)ethenyl]-5-methoxyphenyl}prop-2-enoate => Vanillin + 5-formylferulate (rxn40796)
- CO2 + (2E)-3-{4-hydroxy-3-[(E)-2-(4-hydroxy-3-methoxyphenyl)ethenyl]-5-methoxyphenyl}prop-2-enoate => H+ + (-)-DCA-CC (rxn41647)